MNXR149225: phenylacetate,[reduced NADPH---hemoprotein reductase]:oxygen oxidoreductase (2-hydroxylating)

Reaction: (2-hydroxyphenyl)acetate (MNXM2160) + [Oxidized NADPH---hemoprotein reductase] (MNXM729103) + H2O (WATER) = [Reduced NADPH---hemoprotein reductase] (MNXM728239) + O2 (MNXM735438) + 2-phenylacetate (MNXM737265)
Not balanced or not checked.
Compounds:
- (2-hydroxyphenyl)acetate (MNXM2160; chebi:62423), C8H7O3, charge -1, SMILES O=C([O-])CC1=CC=CC=C1O
- [Oxidized NADPH---hemoprotein reductase] (MNXM729103; keggC:C03161)
- H2O (WATER; mnx:WATER), H2O, charge 0, SMILES [H]O[H]
- [Reduced NADPH---hemoprotein reductase] (MNXM728239; keggC:C03024)
- O2 (MNXM735438; chebi:15379), O2, charge 0, SMILES O=O
- 2-phenylacetate (MNXM737265; chebi:18401), C8H7O2, charge -1, SMILES O=C([O-])CC1=CC=CC=C1
EC numbers: 1.14.14.54 (phenylacetate 2-hydroxylase)

The same reaction in each source database:
- KEGG R05487 (phenylacetate,[reduced NADPH---hemoprotein reductase]:oxygen oxidoreductase (2-hydroxylating)): Phenylacetic acid + [Reduced NADPH---hemoprotein reductase] + Oxygen <=> 2-Hydroxyphenylacetate + [Oxidized NADPH---hemoprotein reductase] + H2O
